One subsystem of OptFlux repository model iMA871, a genome-scale metabolic model of an organism that the file does not name: 1 reaction and 8 genes.

1. benzonitrilase, EC 3.5.5.1
   2 H2O_H2O + 3-cyanopyridine -> Nicotinate_C6H5NO2 + NH3_H3N  (cytoplasm)
   Genes: ((((((g41410 or g35944) or g170270) or g175987) or g52578) or g141873) or g40928) or g211815

Genes: g41410, g35944, g170270, g175987, g52578, g141873, g40928, g211815

Subsystem: 3-Cyanopyridine degradation